Curated chemical-gene interactions, Comparative Toxicogenomics Database
Organism: Sus scrofa

Effects on cell and tissue processes:
- [deoxynivalenol affects fatty acid metabolic process] which affects the abundance of the compound, in Jejunum, Enterocytes, Cell Line (PMID 37257635)
- [Dietary Fats affects long-chain fatty acid metabolic process] which results in increased abundance of the compound, in Ileum (PMID 31360149)
- [[Dietary Fats co-treated with Sodium Glutamate] affects long-chain fatty acid metabolic process] which results in decreased abundance of the compound, in Colon (PMID 31360149)
- [Sodium Glutamate affects long-chain fatty acid metabolic process] which results in decreased abundance of the compound, in Cecum (PMID 31360149)

Compound: behenic acid (MeSH C007547)
